Equation: shikimate + ATP = 3-phosphoshikimate + ADP + H(+)
Left side:
- shikimate: CHEBI:36208; formula C7H9O5, charge -1; SMILES O=C([O-])C1=C[C@@H](O)[C@@H](O)[C@H](O)C1
- ATP [ATP(4−)]: CHEBI:30616; formula C10H12N5O13P3, charge -4; SMILES Nc1ncnc2c1ncn2[C@@H]1O[C@H](COP(=O)([O-])OP(=O)([O-])OP(=O)([O-])[O-])[C@@H](O)[C@H]1O
Right side:
- 3-phosphoshikimate [3-phosphonatoshikimate(3−)]: CHEBI:145989; formula C7H8O8P, charge -3; SMILES O=C([O-])C1=C[C@@H](OP(=O)([O-])[O-])[C@@H](O)[C@H](O)C1
- ADP [ADP(3−)]: CHEBI:456216; formula C10H12N5O10P2, charge -3; SMILES Nc1ncnc2c1ncn2[C@@H]1O[C@H](COP(=O)([O-])OP(=O)([O-])[O-])[C@@H](O)[C@H]1O
- H(+) [hydron]: CHEBI:15378; formula H, charge 1; SMILES [H+]
Reaction SMILES (left to right): O=C([O-])C1=C[C@@H](O)[C@@H](O)[C@H](O)C1.NC1=NC=NC2=C1N=CN2[C@@H]1O[C@H](COP(=O)([O-])OP(=O)([O-])OP(=O)([O-])[O-])[C@@H](O)[C@H]1O>>O=C([O-])C1=C[C@@H](OP(=O)([O-])[O-])[C@@H](O)[C@H](O)C1.NC1=NC=NC2=C1N=CN2[C@@H]1O[C@H](COP(=O)([O-])OP(=O)([O-])[O-])[C@@H](O)[C@H]1O.[H+]
Status: approved, chemically balanced.

Enzymes curated in Swiss-Prot (525 proteins, 474 organisms):
- Arabidopsis thaliana (Mouse-ear cress): SK2 (Q8GY88; experimental; PMID:21520319); SK1 (Q9SJ05; experimental; PMID:21520319)
- Escherichia coli (strain K12): aroK (P0A6D7); aroL (P0A6E1; experimental; PMID:3001029)
- Helicobacter pylori (strain ATCC 700392 / 26695) (Campylobacter pylori): aroK (P56073; experimental; PMID:16291688)
- Methanocaldococcus jannaschii (strain ATCC 43067 / DSM 2661 / JAL-1 / JCM 10045 / NBRC 100440) (Methanococcus jannaschii): aroK (Q58835; experimental; PMID:11114929)
- Mycobacterium tuberculosis (strain ATCC 25618 / H37Rv): aroK (P9WPY3; experimental; PMID:11483005, PMID:17020768)
- Oryza sativa subsp. japonica (Rice): SK2 (Q5NTH3; experimental; PMID:15891897); SK1 (Q5NTH4; experimental; PMID:15891897); SK3 (Q7X7H9; experimental; PMID:15891897)
- Solanum lycopersicum (Tomato) (Lycopersicon esculentum): SK (Q00497; experimental; PMID:1338949)
- Acidothermus cellulolyticus (strain ATCC 43068 / DSM 8971 / 11B): aroK (A0LUH0; by sequence model)
- Acinetobacter baumannii (strain AYE): aroK (B0V8M8; by sequence model)
- Acinetobacter baumannii (strain SDF): aroK (B0VQ33; by sequence model)
- Acinetobacter baylyi (strain ATCC 33305 / BD413 / ADP1): aroK (Q6F7E4; by sequence model)
- Actinobacillus pleuropneumoniae serotype 3 (strain JL03): aroK (B0BSJ7; by sequence model)
- Actinobacillus pleuropneumoniae serotype 5b (strain L20): aroK (A3MYR6; by sequence model)
- Actinobacillus succinogenes (strain ATCC 55618 / DSM 22257 / CCUG 43843 / 130Z): aroK (A6VKZ6; by sequence model)
- Aeromonas hydrophila subsp. hydrophila (strain ATCC 7966 / DSM 30187 / BCRC 13018 / CCUG 14551 / JCM 1027 / KCTC 2358 / NCIMB 9240 / NCTC 8049): aroK (A0KN29; by sequence model)
- Aeromonas salmonicida (strain A449): aroK (A4SK24; by sequence model)
- Aeropyrum pernix (strain ATCC 700893 / DSM 11879 / JCM 9820 / NBRC 100138 / K1): aroK (Q9YEK6)
- Ajellomyces capsulatus (strain G186AR / H82 / ATCC MYA-2454 / RMSCC 2432) (Darling's disease fungus) (Histoplasma capsulatum): HCBG_03893 (C0NL63; by sequence model)
- Ajellomyces capsulatus (strain H143) (Darling's disease fungus) (Histoplasma capsulatum): HCDG_03716 (C6HCG7; by sequence model)
- Ajellomyces dermatitidis (strain ER-3 / ATCC MYA-2586) (Blastomyces dermatitidis): BDCG_01028 (C5G8R4; by sequence model)
- Aliivibrio fischeri (strain ATCC 700601 / ES114) (Vibrio fischeri): aroK (Q5E2F9; by sequence model)
- Aliivibrio fischeri (strain MJ11) (Vibrio fischeri): aroK (B5FBN2; by sequence model)
- Aliivibrio salmonicida (strain LFI1238) (Vibrio salmonicida (strain LFI1238)): aroK (B6EM43; by sequence model)
- Alkaliphilus oremlandii (strain OhILAs) (Clostridium oremlandii (strain OhILAs)): aroK (A8MFK5; by sequence model)
- Alteromonas mediterranea (strain DSM 17117 / CIP 110805 / LMG 28347 / Deep ecotype): aroK (B4S0F6; by sequence model)
- Aquifex aeolicus (strain VF5): aroK (O67925; by sequence model)
- Archaeoglobus fulgidus (strain ATCC 49558 / DSM 4304 / JCM 9628 / NBRC 100126 / VC-16): aroK (O29730)
- Aromatoleum aromaticum (strain DSM 19018 / LMG 30748 / EbN1) (Azoarcus sp. (strain EbN1)): aroK (Q5P5P2; by sequence model)
- Arthroderma otae (strain ATCC MYA-4605 / CBS 113480) (Microsporum canis): MCYG_04845 (C5FQ73; by sequence model)
- Aspergillus clavatus (strain ATCC 1007 / CBS 513.65 / DSM 816 / NCTC 3887 / NRRL 1 / QM 1276 / 107): aroM (A1CP85; by sequence model)
- Aspergillus fischeri (strain ATCC 1020 / DSM 3700 / CBS 544.65 / FGSC A1164 / JCM 1740 / NRRL 181 / WB 181) (Neosartorya fischeri): aroM (A1D244; by sequence model)
- Aspergillus flavus (strain ATCC 200026 / FGSC A1120 / IAM 13836 / NRRL 3357 / JCM 12722 / SRRC 167): aroM (B8N4Q9; by sequence model)
- Aspergillus fumigatus (strain ATCC MYA-4609 / CBS 101355 / FGSC A1100 / Af293) (Neosartorya fumigata): aroM (Q4WS76; by sequence model)
- Aspergillus fumigatus (strain CBS 144.89 / FGSC A1163 / CEA10) (Neosartorya fumigata): aroM (B0XRM8; by sequence model)
- Aspergillus nidulans (strain FGSC A4 / ATCC 38163 / CBS 112.46 / NRRL 194 / M139) (Emericella nidulans): aromA (P07547; by sequence model)
- Aspergillus oryzae (strain ATCC 42149 / RIB 40) (Yellow koji mold): aroM (Q2UCP6; by sequence model)
- Aspergillus terreus (strain NIH 2624 / FGSC A1156): aroM (Q0D0F3; by sequence model)
- Azobacteroides pseudotrichonymphae genomovar. CFP2: aroK (B6YQJ0; by sequence model)
- Bacillus anthracis (strain A0248): aroK (C3P8E3; by sequence model)
- Bacillus anthracis (strain CDC 684 / NRRL 3495): aroK (C3LKR2; by sequence model)
- Bacillus cereus (strain 03BB102): aroK (C1ERV8; by sequence model)
- Bacillus cereus (strain AH187): aroK (B7HPD4; by sequence model)
- Bacillus cereus (strain AH820): aroK (B7JMV9; by sequence model)
- Bacillus cereus (strain G9842): aroK (B7IXM2; by sequence model)
- Bacillus cereus (strain Q1): aroK (B9IXM6; by sequence model)
- Bacillus cytotoxicus (strain DSM 22905 / CIP 110041 / 391-98 / NVH 391-98): aroK (A7GSP5; by sequence model)
- Bacillus licheniformis (strain ATCC 14580 / DSM 13 / JCM 2505 / CCUG 7422 / NBRC 12200 / NCIMB 9375 / NCTC 10341 / NRRL NRS-1264 / Gibson 46): aroK (Q65NN5; by sequence model)
- Bacillus mycoides (strain KBAB4) (Bacillus weihenstephanensis): aroK (A9VH19; by sequence model)
- Bacillus pumilus (strain SAFR-032): aroK (A8F9S1; by sequence model)
- Bacillus subtilis (strain 168): aroK (P37944; by sequence model)
- Bacteroides fragilis (strain ATCC 25285 / DSM 2151 / CCUG 4856 / JCM 11019 / LMG 10263 / NCTC 9343 / Onslow / VPI 2553 / EN-2): aroK (Q5LIQ7; by sequence model)
- Bacteroides fragilis (strain YCH46): aroK (Q64ZU2; by sequence model)
- Bacteroides thetaiotaomicron (strain ATCC 29148 / DSM 2079 / JCM 5827 / CCUG 10774 / NCTC 10582 / VPI-5482 / E50): aroK (Q8A2B2; by sequence model)
- Bartonella henselae (strain ATCC 49882 / DSM 28221 / CCUG 30454 / Houston 1) (Rochalimaea henselae): aroK (Q6G1N9; by sequence model)
- Bartonella quintana (strain Toulouse) (Rochalimaea quintana): aroK (Q6G1H5; by sequence model)
- Baumannia cicadellinicola subsp. Homalodisca coagulata: aroK (Q1LU61; by sequence model)
- Bifidobacterium longum (strain NCC 2705): aroB (Q8G5X4)
- Blastomyces gilchristii (strain SLH14081) (Blastomyces dermatitidis): BDBG_02999 (C5JKE6; by sequence model)
- Blochmanniella floridana: aroK (Q7VRN2; by sequence model)
- Blochmanniella pennsylvanica (strain BPEN): aroK (Q492A4; by sequence model)
- Bordetella avium (strain 197N): aroK (Q2L1Z2; by sequence model)
- Bordetella bronchiseptica (strain ATCC BAA-588 / NCTC 13252 / RB50) (Alcaligenes bronchisepticus): aroK (Q7WR85; by sequence model)
- Bordetella parapertussis (strain 12822 / ATCC BAA-587 / NCTC 13253): aroK (Q7W2B7; by sequence model)
- Bordetella pertussis (strain Tohama I / ATCC BAA-589 / NCTC 13251): aroK (Q7VT94; by sequence model)
- Bradyrhizobium diazoefficiens (strain JCM 10833 / BCRC 13528 / IAM 13628 / NBRC 14792 / USDA 110): aroK (Q89XW7; by sequence model)
- Brucella abortus (strain 2308): aroK (Q2YR42; by sequence model)
- Brucella abortus (strain S19): aroK (B2S8S9; by sequence model)
- Brucella abortus biovar 1 (strain 9-941): aroK (Q57AM8; by sequence model)
- Brucella canis (strain ATCC 23365 / NCTC 10854 / RM-666): aroK (A9M9B4; by sequence model)
- Brucella melitensis biotype 2 (strain ATCC 23457): aroK (C0RFS0; by sequence model)
- Brucella suis (strain ATCC 23445 / NCTC 10510): aroK (B0CJD1; by sequence model)
- Brucella suis biovar 1 (strain 1330): aroK (Q8FY59; by sequence model)
- Buchnera aphidicola subsp. Acyrthosiphon pisum (strain APS) (Acyrthosiphon pisum symbiotic bacterium): aroK (P57605; by sequence model)
- Buchnera aphidicola subsp. Baizongia pistaciae (strain Bp): aroK (P59488; by sequence model)
- Buchnera aphidicola subsp. Schizaphis graminum (strain Sg): aroK (Q8K938; by sequence model)
- Burkholderia lata (strain ATCC 17760 / DSM 23089 / LMG 22485 / NCIMB 9086 / R18194 / 383): aroK (Q39KC5; by sequence model)
- Burkholderia mallei (strain ATCC 23344): aroK (Q62GA9; by sequence model)
- Burkholderia pseudomallei (strain 1710b): aroK (Q3JMW0; by sequence model)
- Burkholderia pseudomallei (strain K96243): aroK (Q63Q56; by sequence model)
- Burkholderia thailandensis (strain ATCC 700388 / DSM 13276 / CCUG 48851 / CIP 106301 / E264): aroK (Q2SU71; by sequence model)
- Caldanaerobacter subterraneus subsp. tengcongensis (strain DSM 15242 / JCM 11007 / NBRC 100824 / MB4) (Thermoanaerobacter tengcongensis): aroK (Q8RAE8; by sequence model)
- Caldicellulosiruptor bescii (strain ATCC BAA-1888 / DSM 6725 / KCTC 15123 / Z-1320) (Anaerocellum thermophilum): aroK (B9MKD6; by sequence model)
- Caldicellulosiruptor saccharolyticus (strain ATCC 43494 / DSM 8903 / Tp8T 6331): aroK (A4XLN3; by sequence model)
- Candida albicans (strain SC5314 / ATCC MYA-2876) (Yeast): ARO1 (Q5AME2; by sequence model)
- Candida dubliniensis (strain CD36 / ATCC MYA-646 / CBS 7987 / NCPF 3949 / NRRL Y-17841) (Yeast): ARO1 (B9WFG1; by sequence model)
- Candida glabrata (strain ATCC 2001 / BCRC 20586 / JCM 3761 / NBRC 0622 / NRRL Y-65 / CBS 138) (Yeast) (Nakaseomyces glabratus): ARO1 (Q6FIV4; by sequence model)
- Candida tropicalis (strain ATCC MYA-3404 / T1) (Yeast): ARO1 (C5M1X2; by sequence model)
- Caulobacter vibrioides (strain ATCC 19089 / CIP 103742 / CB 15) (Caulobacter crescentus): aroK (Q9A435; by sequence model)
- Caulobacter vibrioides (strain NA1000 / CB15N) (Caulobacter crescentus): aroK (B8H331; by sequence model)
- Cereibacter sphaeroides (strain ATCC 17023 / DSM 158 / JCM 6121 / CCUG 31486 / LMG 2827 / NBRC 12203 / NCIMB 8253 / ATH 2.4.1.) (Rhodobacter sphaeroides): aroK (Q3J2I9; by sequence model)
- Chlamydia muridarum (strain MoPn / Nigg): aroK (Q9PK27; by sequence model)
- Chlamydia pneumoniae (Chlamydophila pneumoniae): aroK (Q9Z6M1; by sequence model)
- Chlamydia trachomatis serovar D (strain ATCC VR-885 / DSM 19411 / UW-3/Cx): aroK (O84372; by sequence model)
- Chlorobaculum parvum (strain DSM 263 / NCIMB 8327) (Chlorobium vibrioforme subsp. thiosulfatophilum): aroK (B3QMM3; by sequence model)
- Chlorobaculum tepidum (strain ATCC 49652 / DSM 12025 / NBRC 103806 / TLS) (Chlorobium tepidum): aroK (Q8KCL0; by sequence model)
- Chlorobium chlorochromatii (strain CaD3): aroK (Q3AR93; by sequence model)
- Chlorobium limicola (strain DSM 245 / NBRC 103803 / 6330): aroK (B3EIT1; by sequence model)
- Chlorobium luteolum (strain DSM 273 / BCRC 81028 / 2530) (Pelodictyon luteolum): aroK (Q3B316; by sequence model)
- Chlorobium phaeobacteroides (strain BS1): aroK (B3EPX3; by sequence model)
- Chlorobium phaeobacteroides (strain DSM 266 / SMG 266 / 2430): aroK (A1BER1; by sequence model)
- Chlorobium phaeovibrioides (strain DSM 265 / 1930) (Prosthecochloris vibrioformis (strain DSM 265)): aroK (A4SFH8; by sequence model)
- Chloroherpeton thalassium (strain ATCC 35110 / GB-78): aroK (B3QSZ9; by sequence model)
- Chromobacterium violaceum (strain ATCC 12472 / DSM 30191 / JCM 1249 / CCUG 213 / NBRC 12614 / NCIMB 9131 / NCTC 9757 / MK): aroK (Q7NZU3; by sequence model)
- Chromohalobacter israelensis (strain ATCC BAA-138 / DSM 3043 / CIP 106854 / NCIMB 13768 / 1H11) (Chromohalobacter salexigens): aroK (Q1QZY3; by sequence model)
- Citrobacter koseri (strain ATCC BAA-895 / CDC 4225-83 / SGSC4696): aroK (A8AQU4; by sequence model)
- Clavispora lusitaniae (strain ATCC 42720) (Yeast) (Candida lusitaniae): ARO1 (C4Y9D5; by sequence model)
- Clostridium beijerinckii (strain ATCC 51743 / NCIMB 8052) (Clostridium acetobutylicum): aroK (A6M250; by sequence model)
- Clostridium botulinum (strain 657 / Type Ba4): aroK (C3KXE0; by sequence model)
- Clostridium botulinum (strain ATCC 19397 / Type A): aroK (A7FUV4; by sequence model)
- Clostridium botulinum (strain Alaska E43 / Type E3): aroK (B2UYK3; by sequence model)
- Clostridium botulinum (strain Eklund 17B / Type B): aroK (B2TQ47; by sequence model)
- Clostridium botulinum (strain Hall / ATCC 3502 / NCTC 13319 / Type A): aroK (A5I323; by sequence model)
- Clostridium botulinum (strain Kyoto / Type A2): aroK (C1FPC6; by sequence model)
- Clostridium botulinum (strain Langeland / NCTC 10281 / Type F): aroK (A7GEL1; by sequence model)
- Clostridium botulinum (strain Loch Maree / Type A3): aroK (B1KT67; by sequence model)
- Clostridium botulinum (strain Okra / Type B1): aroK (B1IMQ2; by sequence model)
- Coccidioides posadasii (strain C735) (Valley fever fungus): CPC735_008210 (C5PA86; by sequence model)
- Colwellia psychrerythraea (strain 34H / ATCC BAA-681) (Vibrio psychroerythus): aroK (Q489N4; by sequence model)
- Coprinopsis cinerea (strain Okayama-7 / 130 / ATCC MYA-4618 / FGSC 9003) (Inky cap fungus) (Hormographiella aspergillata): CC1G_09809 (A8NMB4; by sequence model)
- Corynebacterium diphtheriae (strain ATCC 700971 / NCTC 13129 / Biotype gravis): aroK (Q6NH03; by sequence model)
- Corynebacterium efficiens (strain DSM 44549 / YS-314 / AJ 12310 / JCM 11189 / NBRC 100395): aroK (Q8FT30; by sequence model)
- Corynebacterium glutamicum (strain ATCC 13032 / DSM 20300 / JCM 1318 / BCRC 11384 / CCUG 27702 / LMG 3730 / NBRC 12168 / NCIMB 10025 / NRRL B-2784 / 534): aroK (Q9X5D1; by sequence model)
- Corynebacterium jeikeium (strain K411): aroK (Q4JVG1; by sequence model)
- Coxiella burnetii (strain CbuG_Q212) (Coxiella burnetii (strain Q212)): aroK (B6J3I0; by sequence model)
- Coxiella burnetii (strain CbuK_Q154) (Coxiella burnetii (strain Q154)): aroK (B6J4A3; by sequence model)
- Coxiella burnetii (strain Dugway 5J108-111): aroK (A9KBB0; by sequence model)
- Coxiella burnetii (strain RSA 331 / Henzerling II): aroK (A9NB80; by sequence model)
- Coxiella burnetii (strain RSA 493 / Nine Mile phase I): aroK (Q83AJ3; by sequence model)
- Cronobacter sakazakii (strain ATCC BAA-894) (Enterobacter sakazakii): aroL (A7MLV5; by sequence model)
- Cryptococcus deneoformans (strain B-3501A) (Cryptococcus neoformans var. neoformans serotype D): CNBB3730 (P0CM23; by sequence model)
- Cryptococcus deneoformans (strain JEC21 / ATCC MYA-565) (Cryptococcus neoformans var. neoformans serotype D): CNB01990 (P0CM22; by sequence model)
- Cupriavidus pinatubonensis (strain JMP 134 / LMG 1197) (Cupriavidus necator (strain JMP 134)): aroK (Q46WJ3; by sequence model)
- Dechloromonas aromatica (strain RCB): aroK (Q47JK7; by sequence model)
- Dehalococcoides mccartyi (strain ATCC BAA-2100 / JCM 16839 / KCTC 5957 / BAV1): aroK (A5FRZ4; by sequence model)
- Dehalococcoides mccartyi (strain ATCC BAA-2266 / KCTC 15142 / 195) (Dehalococcoides ethenogenes (strain 195)): aroK (Q3Z991; by sequence model)
- Dehalococcoides mccartyi (strain CBDB1): aroK (Q3ZZK9; by sequence model)
- Deinococcus radiodurans (strain ATCC 13939 / DSM 20539 / JCM 16871 / CCUG 27074 / LMG 4051 / NBRC 15346 / NCIMB 9279 / VKM B-1422 / R1): aroK (Q9RW93; by sequence model)
- Desulforudis audaxviator (strain MP104C): aroK (B1I3D6; by sequence model)
- Dickeya chrysanthemi (Pectobacterium chrysanthemi) (Erwinia chrysanthemi): aroL (P10880)
- Dictyoglomus turgidum (strain DSM 6724 / Z-1310): aroK (B8E0Z4; by sequence model)
- Enterobacter sp. (strain 638): aroL (A4W763; by sequence model); aroK (A4WFH8; by sequence model)
- Enterococcus faecalis (strain ATCC 700802 / V583): aroK (Q834S1; by sequence model)
- Eremothecium gossypii (strain ATCC 10895 / CBS 109.51 / FGSC 9923 / NRRL Y-1056) (Yeast) (Ashbya gossypii): ARO1 (Q74ZZ1; by sequence model)
- Erwinia tasmaniensis (strain DSM 17950 / CFBP 7177 / CIP 109463 / NCPPB 4357 / Et1/99): aroL (B2VIT0; by sequence model); aroK (B2VJW8; by sequence model)
- Escherichia coli (strain 55989 / EAEC): aroL (B7L543; by sequence model)
- Escherichia coli (strain ATCC 8739 / DSM 1576 / NBRC 3972 / NCIMB 8545 / WDCM 00012 / Crooks): aroK (B1IP75; by sequence model); aroL (B1J060; by sequence model)
- Escherichia coli (strain K12 / DH10B): aroK (B1X737; by sequence model); aroL (B1XEX7; by sequence model)
- Escherichia coli (strain K12 / MC4100 / BW2952): aroL (C4ZTE7; by sequence model)
- Escherichia coli (strain SE11): aroL (B6HZI8; by sequence model)
- Escherichia coli (strain SMS-3-5 / SECEC): aroL (B1LIS2; by sequence model)
- Escherichia coli (strain UTI89 / UPEC): aroL (Q1RFF6; by sequence model)
- Escherichia coli O127:H6 (strain E2348/69 / EPEC): aroL (B7UJL2; by sequence model)
- Escherichia coli O139:H28 (strain E24377A / ETEC): aroL (A7ZID7; by sequence model); aroK (A7ZSR5; by sequence model)
- Escherichia coli O157:H7: aroK (P0A6D9; by sequence model); aroL (P0A6E3; by sequence model)
- Escherichia coli O157:H7 (strain EC4115 / EHEC): aroL (B5Z2U0; by sequence model)
- Escherichia coli O17:K52:H18 (strain UMN026 / ExPEC): aroL (B7N8U0; by sequence model); aroK (B7NDZ4; by sequence model)
- Escherichia coli O1:K1 / APEC: aroL (A1A860; by sequence model)
- Escherichia coli O45:K1 (strain S88 / ExPEC): aroK (B7MD01; by sequence model); aroL (B7MD47; by sequence model)
- Escherichia coli O6:H1 (strain CFT073 / ATCC 700928 / UPEC): aroK (P0A6D8; by sequence model); aroL (P0A6E2; by sequence model)
- Escherichia coli O6:K15:H31 (strain 536 / UPEC): aroL (Q0TKQ3; by sequence model)
- Escherichia coli O7:K1 (strain IAI39 / ExPEC): aroL (B7NJB4; by sequence model); aroK (B7NMF3; by sequence model)
- Escherichia coli O8 (strain IAI1): aroK (B7M1U2; by sequence model); aroL (B7M333; by sequence model)
- Escherichia coli O81 (strain ED1a): aroL (B7MPE9; by sequence model)
- Escherichia coli O9:H4 (strain HS): aroL (A7ZX38; by sequence model); aroK (A8A5J7; by sequence model)
- Escherichia fergusonii (strain ATCC 35469 / DSM 13698 / CCUG 18766 / IAM 14443 / JCM 21226 / LMG 7866 / NBRC 102419 / NCTC 12128 / CDC 0568-73): aroL (B7LMJ7; by sequence model); aroK (B7LS91; by sequence model)
- Flavobacterium johnsoniae (strain ATCC 17061 / DSM 2064 / JCM 8514 / BCRC 14874 / CCUG 350202 / NBRC 14942 / NCIMB 11054 / UW101) (Cytophaga johnsonae): aroK (A5FNY2; by sequence model)
- Flavobacterium psychrophilum (strain ATCC 49511 / DSM 21280 / CIP 103535 / JIP02/86): aroK (A6GZJ6; by sequence model)
- Francisella philomiragia subsp. philomiragia (strain ATCC 25017 / CCUG 19701 / FSC 153 / O#319-036): aroK (B0TXQ6; by sequence model)
- Francisella tularensis subsp. holarctica (strain FTNF002-00 / FTA): aroK (A7NBG9; by sequence model)
- Francisella tularensis subsp. holarctica (strain LVS): aroK (Q2A419; by sequence model)
- Francisella tularensis subsp. holarctica (strain OSU18): aroK (Q0BMF5; by sequence model)
- Francisella tularensis subsp. mediasiatica (strain FSC147): aroK (B2SGC8; by sequence model)
- Francisella tularensis subsp. novicida (strain ATCC 15482 / CCUG 33449 / U112): aroK (A0Q707; by sequence model)
- Francisella tularensis subsp. tularensis (strain FSC 198): aroK (Q14H72; by sequence model)
- Francisella tularensis subsp. tularensis (strain SCHU S4 / Schu 4): aroK (Q5NFS0; by sequence model)
- Francisella tularensis subsp. tularensis (strain WY96-3418): aroK (A4IYJ0; by sequence model)
- Frankia casuarinae (strain DSM 45818 / CECT 9043 / HFP020203 / CcI3): aroK (Q2J827; by sequence model)
- Fusarium vanettenii (strain ATCC MYA-4622 / CBS 123669 / FGSC 9596 / NRRL 45880 / 77-13-4) (Fusarium solani subsp. pisi): NECHADRAFT_47780 (C7YZ74; by sequence model)
- Fusobacterium nucleatum subsp. nucleatum (strain ATCC 25586 / DSM 15643 / BCRC 10681 / CIP 101130 / JCM 8532 / KCTC 2640 / LMG 13131 / VPI 4355): aroK (Q8RF94; by sequence model)
- Geobacillus kaustophilus (strain HTA426): aroK (Q5KY95; by sequence model)
- Geobacillus thermodenitrificans (strain NG80-2): aroK (A4IPN9; by sequence model)
- Geobacter metallireducens (strain ATCC 53774 / DSM 7210 / GS-15): aroK (Q39X05; by sequence model)
- Geobacter sulfurreducens (strain ATCC 51573 / DSM 12127 / PCA): aroK (Q74BL5; by sequence model)
- Gloeobacter violaceus (strain ATCC 29082 / PCC 7421): aroK (Q7NH27; by sequence model)
- Haemophilus ducreyi (strain 35000HP / ATCC 700724): aroK (Q7VNR4; by sequence model)
- Haemophilus influenzae (strain 86-028NP): aroK (Q4QNY3; by sequence model)
- Haemophilus influenzae (strain ATCC 51907 / DSM 11121 / KW20 / Rd): aroK (P43880; by sequence model)
- Haemophilus influenzae (strain PittEE): aroK (A5UAU9; by sequence model)
- Haemophilus influenzae (strain PittGG): aroK (A5UG09; by sequence model)
- Hahella chejuensis (strain KCTC 2396): aroK (Q2S9Q5; by sequence model)
- Halalkalibacterium halodurans (strain ATCC BAA-125 / DSM 18197 / FERM 7344 / JCM 9153 / C-125) (Bacillus halodurans): aroK (Q9KFH9; by sequence model)
- Halobacterium salinarum (strain ATCC 29341 / DSM 671 / R1): aroK (B0R569; by sequence model)
- Halobacterium salinarum (strain ATCC 700922 / JCM 11081 / NRC-1) (Halobacterium halobium): aroK (Q9HQB0)
- Halorhodospira halophila (strain DSM 244 / SL1) (Ectothiorhodospira halophila (strain DSM 244 / SL1)): aroK (A1WZB0; by sequence model)
- Hamiltonella defensa subsp. Acyrthosiphon pisum (strain 5AT): aroK (C4K6R0; by sequence model)
- Helicobacter acinonychis (strain Sheeba): aroK (Q17YU7; by sequence model)
- Helicobacter hepaticus (strain ATCC 51449 / 3B1): aroK (Q7VIH7; by sequence model)
- Helicobacter pylori (strain DSM 105292 / G27): aroK (B5Z9T2; by sequence model)
- Helicobacter pylori (strain HPAG1): aroK (Q1CV00; by sequence model)
- Helicobacter pylori (strain J99 / ATCC 700824) (Campylobacter pylori J99): aroK (Q9ZMS3; by sequence model)
- Helicobacter pylori (strain P12): aroK (B6JPQ5; by sequence model)
- Helicobacter pylori (strain Shi470): aroK (B2URY7; by sequence model)
- Histophilus somni (strain 2336) (Haemophilus somnus): aroK (B0UTE7; by sequence model)
- Histoplasma mississippiense (Darling's disease fungus): HCAG_06699 (A6R8Q8; by sequence model)
- Hydrogenovibrio crunogenus (strain DSM 25203 / XCL-2) (Thiomicrospira crunogena): aroK (Q31DP8; by sequence model)
- Idiomarina loihiensis (strain ATCC BAA-735 / DSM 15497 / L2-TR): aroK (Q5QV48; by sequence model)
- Kluyveromyces lactis (strain ATCC 8585 / CBS 2359 / DSM 70799 / NBRC 1267 / NRRL Y-1140 / WM37) (Yeast) (Candida sphaerica): ARO1 (Q6CJC4; by sequence model)
- Komagataella phaffii (strain GS115 / ATCC 20864) (Yeast) (Pichia pastoris): ARO1 (C4R4R8; by sequence model)
- Laccaria bicolor (strain S238N-H82 / ATCC MYA-4686) (Bicoloured deceiver) (Laccaria laccata var. bicolor): LACBIDRAFT_233717 (B0D6H2; by sequence model)
- Lachancea thermotolerans (strain ATCC 56472 / CBS 6340 / NRRL Y-8284) (Yeast) (Kluyveromyces thermotolerans): ARO1 (C5DN02; by sequence model)
- Lactococcus lactis subsp. cremoris (strain MG1363): aroK (P43906; by sequence model)
- Lactococcus lactis subsp. cremoris (strain SK11): aroK (Q02XD2; by sequence model)
- Lactococcus lactis subsp. lactis (strain IL1403) (Streptococcus lactis): aroK (Q9CEU1; by sequence model)
- Legionella pneumophila (strain Corby): aroK (A5IFY0; by sequence model)
- Legionella pneumophila (strain Lens): aroK (Q5WXX6; by sequence model)
- Legionella pneumophila (strain Paris): aroK (Q5X6H1; by sequence model)
- Legionella pneumophila subsp. pneumophila (strain Philadelphia 1 / ATCC 33152 / DSM 7513): aroK (Q5ZX01; by sequence model)
- Leptospira biflexa serovar Patoc (strain Patoc 1 / ATCC 23582 / Paris): aroK (B0STS6; by sequence model)
- Leptospira biflexa serovar Patoc (strain Patoc 1 / Ames): aroK (B0SI62; by sequence model)
- Leptospira borgpetersenii serovar Hardjo-bovis (strain JB197): aroK (Q04NM2; by sequence model)
- Leptospira borgpetersenii serovar Hardjo-bovis (strain L550): aroK (Q04WV5; by sequence model)
- Limosilactobacillus fermentum (strain NBRC 3956 / LMG 18251) (Lactobacillus fermentum): aroK (B2GCQ8; by sequence model)
- Lodderomyces elongisporus (strain ATCC 11503 / CBS 2605 / JCM 1781 / NBRC 1676 / NRRL YB-4239) (Yeast) (Saccharomyces elongisporus): ARO1-2 (A5H2P4; by sequence model); ARO1-1 (A5H2Q8; by sequence model)
- Macrococcoides caseolyticum (strain JCSC5402) (Macrococcus caseolyticus): aroK (B9E6S1; by sequence model)
- Malassezia globosa (strain ATCC MYA-4612 / CBS 7966) (Dandruff-associated fungus): MGL_3989 (A8QCB2; by sequence model)
- Mannheimia succiniciproducens (strain KCTC 0769BP / MBEL55E): aroK (Q65R34; by sequence model)
- Marinomonas sp. (strain MWYL1): aroK (A6W2T4; by sequence model)
- Mesorhizobium japonicum (strain LMG 29417 / CECT 9101 / MAFF 303099) (Mesorhizobium loti (strain MAFF 303099)): aroK (Q98FY0; by sequence model)
- Methanobrevibacter smithii (strain ATCC 35061 / DSM 861 / OCM 144 / PS): aroK (A5ULG2; by sequence model)
- Methanocella arvoryzae (strain DSM 22066 / NBRC 105507 / MRE50): aroK (Q0W4U0; by sequence model)
- Methanococcoides burtonii (strain DSM 6242 / NBRC 107633 / OCM 468 / ACE-M): aroK (Q12XK2; by sequence model)

Enzyme classification: EC 2.7.1.71, shikimate kinase
Gene Ontology function: GO:0004765 shikimate kinase activity
Cross-references: EcoCyc SHIKIMATE-KINASE-RXN; KEGG R02412; MetaCyc SHIKIMATE-KINASE-RXN
Rhea entry RHEA:13121. (part 1 of 2)
